A KEGG ortholog group

[Reactions catalysed]
Ultra-long-chain di-unsaturated acyl-[acyl-carrier protein] + Malonyl-[acyl-carrier protein] <=> Ultra-long-chain di-unsaturated 3-oxo-fatty acyl-[acyl-carrier protein] + CO2 + Acyl-carrier protein (R13270)

[Pathways]
Mycolic acid biosynthesis (map00074)
Metabolic pathways (map01100)
Biosynthesis of secondary metabolites (map01110)

[Modules]
Meromycolic acid biosynthesis, initiation and elongation FAS II (KasA and KasB) (M00886)

[Functional classification]
KEGG Orthology (KO) > Brite Hierarchies > Protein families: metabolism > Lipid biosynthesis proteins
Enzymes > 2. Transferases > 2.3  Acyltransferases > 2.3.1  Transferring groups other than aminoacyl groups > 2.3.1.294  meromycolic acid 3-oxoacyl-(acyl carrier protein) synthase II
Lipid biosynthesis proteins > Fatty acid synthase > Component type

This ortholog is meromycolic acid 3-oxoacyl-[acyl-carrier protein] synthase II.
KEGG ortholog K27070
Symbol: kasB
EC: 2.3.1.294

[Genes in model organisms]
Mycobacterium tuberculosis H37Rv: kasB

[Cross-references]
COG: COG0304

[References]
Schaeffer ML et al. Purification and biochemical characterization of the Mycobacterium tuberculosis beta-ketoacyl-acyl carrier protein synthases KasA and KasB. J Biol Chem 276:47029-37 (2001) doi:10.1074/jbc.M108903200
Vilcheze C et al. Phosphorylation of KasB regulates virulence and acid-fastness in Mycobacterium tuberculosis. PLoS Pathog 10:e1004115 (2014) doi:10.1371/journal.ppat.1004115
Slayden RA and Barry CE 3rd. The role of KasA and KasB in the biosynthesis of meromycolic acids and isoniazid resistance in Mycobacterium tuberculosis. Tuberculosis (Edinb) 82:149-60 (2002) doi:10.1054/tube.2002.0333
